Reaction: trans-3-hydroxy-L-proline hydro-lyase (1-pyrroline-2-carboxylate-forming)
KEGG reaction R04374

## Equation
trans-3-Hydroxy-L-proline <=> 1-Pyrroline-2-carboxylate + H2O

## Compounds
- H2O (C00001, H2O)
- 1-Pyrroline-2-carboxylate (C03564, C5H7NO2)
- trans-3-Hydroxy-L-proline (C05147, C5H9NO3)

## Substrate-product pairs
- 1-Pyrroline-2-carboxylate / trans-3-Hydroxy-L-proline (RC01139)

## Pathways
- Arginine and proline metabolism (map00330)
- Metabolic pathways (map01100)

## Enzymes
- trans-L-3-hydroxyproline dehydratase (EC 4.2.1.77)

## Orthologs
- trans-L-3-hydroxyproline dehydratase (L3HYPDH, K18384): human L3HYPDH
- trans-L-3-hydroxyproline dehydratase (lhpL, K22548)

## Comment
- two-step reaction
- 2,3-Dehydroproline is an intermediate

## Cross-references
- RHEA: 10323
